DDT
Chrysemys picta, Comparative Toxicogenomics Database, MeSH D003634

Interactions in context:
- DDT inhibits the reaction [[6-fluorotestosterone co-treated with Norgestrel] binds to and results in increased activity of AR protein] (PMID 33049310)
- DDT binds to and results in increased activity of ESR1 protein (PMID 33049310)
